Putative biosynthetic pathway of cordycepin in C
CRISPR/Cas9-based iterative multi-copy integration for improved metabolite yields in Saccharomyces cerevisiae. Ximei Chen, et al. Synth Syst Biotechnol. 2025 Jun;10(2). PMC11946509, F5

Putative biosynthetic pathway of cordycepin in C. militaris.The dual biosynthesis of cordycepin (COR) and pentostatin (PTN) is initiated by the enzyme Cns3, which contains two domains: an N-terminal nucleoside/nucleotide kinase (NK) domain and a C-terminal HisG family ATP phosphoribosyltransferase domain. The precursor adenosine is phosphorylated by the NK activity of Cns3 to form 3′-AMP, which is then hydrolyzed to 2′-C-3′-deoxyadenosine (2′-C-3′-dA) by Cns2, a metal-dependent phosphohydrolase. This intermediate is finally reduced to COR by the oxidoreductase Cns1. PTN production involves the HisG domain of Cns3, which inhibits adenosine deaminase (ADA) to prevent COR deamination to 3′-deoxyinosine
